Organism: Homo sapiens

Components:
- AXIN1 (Axin-1, UniProt O15169), 1 copy
- APC (Adenomatous polyposis coli protein, UniProt P25054)
- CSNK1A1 (Casein kinase I isoform alpha, UniProt P48729)
- GSK3B (Glycogen synthase kinase-3 beta, UniProt P49841), 1 copy

Disease: Alzheimer's disease; diabetes
EC: 2.7.11.1, 2.7.11.26
Rhea reactions: RHEA:17989, RHEA:46608
PDB structures: 4nm3, 4nu1, 1emu, 3zdi, 1o9u, 4b7t, 4nm0
Evidence: biological system reconstruction evidence based on inference from background scientific knowledge used in manual assertion (ECO:0005547)
References: PMID 25200911, PMID 23169527

Complex: Beta-catenin destruction core complex, APC-AXIN1-GSK3B variant
Complex Portal accession: CPX-109

Phosphorylates cytoplasmic beta-catenin (CTNNB1, P35222) in the absence of WNT-signalling, thus positively controlling its continuous proteasome-mediated degradation. CSNK1A1 phosphorylates CTNNB1 on Ser-45 and primes successive phosphorylation of Thr-41, Ser-37, and Ser-33 by GSK3. Phosphorylation of CTNNB1 promotes its subsequent ubiquitination which targets the protein for degradation by the proteasome. Without Wnt, Axin is also phosphorylated by GSK3, and thereby kept in an active, open conformation for beta-catenin binding and degradation. Upon Wnt stimulation, the ternary WNT-FZ-LRP6 complex is formed, recruits the scaffold protein DVL and the beta-catenin destruction complex. As a result, GSK3 is inhibited, CTNNB1 is not ubiquitinated and accumulates in the nucleus, where it acts as a coactivator for transcription factors of the TCF/LEF family, leading to activation of Wnt responsive genes.

Properties: Axin serves as scaffold of this complex and binds directly to all complex components.

Gene Ontology: protein serine/threonine kinase activity (GO:0004674); beta-catenin binding (GO:0008013); beta-catenin destruction complex (GO:0030877); proteasome-mediated ubiquitin-dependent protein catabolic process (GO:0043161)